Curated chemical-gene interactions, Comparative Toxicogenomics Database
Organism: Homo sapiens

The compound results in decreased expression of protein:
- BCL2, CASP3, CASP8, PTGS2, RELA (PMID 21333732)
- IL6, KLK3 (PMID 25592883)

The compound results in increased expression of protein:
- BAD, CDKN1A (PMID 25592883)
- BAX, TP53 (PMID 21333732)

The compound results in increased activity of protein:
- CASP3, CASP9 (PMID 21333732)

The compound results in increased cleavage of protein:
- CASP8, CASP9 (PMID 25592883)

The compound results in decreased expression of protein modified form:
- AKT1 (PMID 25592883)

The compound affects the expression of protein:
- AR (PMID 25592883)

The compound results in increased expression of mRNA:
- BAX (PMID 25592883)

The compound results in decreased expression of mRNA:
- BCL2 (PMID 25592883)

Interactions in context:
- the compound results in decreased expression of and results in decreased phosphorylation of AKT1 protein (PMID 25592883)
- the compound results in increased cleavage of and results in increased activity of CASP3 protein (PMID 25592883)

Effects on cell and tissue processes:
- the compound results in decreased activation of protein kinase B activity, in Prostate, Cell Line, Tumor (PMID 25592883)
- the compound results in increased positive regulation of apoptotic DNA fragmentation, in Prostate, Cell Line, Tumor (PMID 25592883)
- the compound results in decreased positive regulation of NF-kappaB transcription factor activity, in Prostate, Cell Line, Tumor (PMID 25592883)
- the compound results in increased positive regulation of release of cytochrome c from mitochondria, in Prostate, Cell Line, Tumor (PMID 25592883)

Compound: obacunone (MeSH C067207)
